Pathway figure: A general schematic diagram of the flavonoid biosynthetic pathway
Paper: Introduction of apple ANR genes into tobacco inhibits expression of both CHI and DFR genes in flowers, leading to loss of anthocyanin. Yuepeng Han, et al. J Exp Bot. 2012 Apr;63(7):2437-2447. PMC3346214, F1

Caption: A general schematic diagram of the flavonoid biosynthetic pathway. CHI, chalcone isomerase; CHS, chalcone synthase; F3H, flavonoid 3-hydroxylase; F3′H, flavonoid 3′-hydroxylase; FLS, flavonol synthase; DFR or BAN, dihydroflavonol reductase; LAR, leucoanthocyanidin reductase; ANS, anthocyanidin synthase; ANR, anthocyanidin reductase; UFGT, glucose transferase.
